# aldehyde dehydrogenase (NAD+) (aldehyde dehydrogenase family 3 member H1, ALDH3H1, UniProt Q70DU8)

Organism: Arabidopsis thaliana
EC: 1.2.1.3

## Reactions catalysed
Perillyl aldehyde + NAD + Water => Perillic acid + NADH + Hydrogen Ion

## Function
Aldehyde dehydrogenase family 3 member H1 is specific to NAD+. It is involved with detoxifiying reactive aldehydes as part of oxidative stress tolerance.